Relations of Homo sapiens TIAL1 in Comparative Toxicogenomics Database, through Pathway Commons
This database curates links between chemicals and genes. Its gene-to-gene pairs are inferred by rule, often only because both genes are linked to the same chemical, so the cited papers may not show a direct effect.

TIAL1 has its expression controlled by FGF2 [PMID 37664457].
TIAL1 has its state changed by AQP7 [PMID 11972053, 29109149]; AQP9 [PMID 11972053, 19341753, 29109149]; AS3MT [PMID 28537708, 29109149]; CTSL [PMID 23968587, 29109149]; GSTO1 [PMID 16930657, 29109149]; PNP [PMID 12928150, 19248796, 29109149]; SLCO1B1 [PMID 16479312, 29109149].
TIAL1 is affected by (+)-catechin [PMID 24763279]; 2-methylcholine [PMID 21179406]; 2-palmitoylglycerol [PMID 37199045]; 3',5'-cyclic UMP; 4,4'-sulfonyldiphenol [PMID 34186270]; 5-aza-2'-deoxycytidine [PMID 17064661]; Arsenic [PMID 25304211]; Vitamin E [PMID 19244175]; aflatoxin B1 [PMID 27153756]; all-trans-retinoic acid [PMID 16012519]; arsenite(3-) [PMID 29109149]; benzo[a]pyrene [PMID 27901495]; benzo[a]pyrene diol epoxide I [PMID 19150397]; bisphenol A [PMID 25181051, 29275510, 31601247, 32156529, 33376534, 33670352]; cobalt dichloride [PMID 19376846]; crocidolite asbestos [PMID 29279043, 29523930]; depsipeptide [PMID 17064661]; ivermectin [PMID 32959892]; methylparaben [PMID 31745603]; poly(I:C) [PMID 22240577]; ribonucleotide; sodium arsenite [PMID 29319823]; sunitinib [PMID 31533062]; tert-butyl hydroperoxide [PMID 15336504]; trichostatin A [PMID 28542535].
TIAL1 is affected by valproic acid [PMID 23179753, 25979313].
TIAL1 is in a complex with TARDBP.